Reaction: 4-chloroaniline (MNXM6873) + chloride (MNXM735978) = 2,4-dichloroaniline (MNXM9762)
Not balanced or not checked.
Compounds:
- 4-chloroaniline (MNXM6873; chebi:20331), C6H6ClN, charge 0, SMILES NC1=CC=C(Cl)C=C1
- chloride (MNXM735978; chebi:17996), Cl, charge -1, SMILES [Cl-]
- 2,4-dichloroaniline (MNXM9762; chebi:46635), C6H5Cl2N, charge 0, SMILES NC1=C(Cl)C=C(Cl)C=C1

The same reaction in each source database:
- KEGG: 2,4-Dichloroaniline + 2 H+ <=> 4-Chloroaniline + Hydrochloric acid
- ModelSEED: H+ + 2,4-DCA = Cl- + 4-Chloroaniline

Names: R07794
EC numbers: 1.97.1.-
Source identifiers: KEGG R07794, ModelSEED rxn07601
MetaNetX MNXR111379
